HSVs modulate antiviral mechanisms related to cell death in non-immune cells
Herpes Simplex Virus Evasion of Early Host Antiviral Responses. Eduardo I. Tognarelli, et al. Front Cell Infect Microbiol. 2019;9:127. PMC6503643, F2

HSVs modulate antiviral mechanisms related to cell death in non-immune cells. HSVs utilize numerous mechanisms to hamper the capacity of host cells to restrict viral infection. (A) The engagement of the TNFR receptor leads to the activation of caspase-8 eliciting apoptosis, or eventually RIP1/3 to induce necroptosis. However, HSV proteins ICP6 and ICP10 hamper signaling events related to these pathways, thus prolonging cell survival during infection. (B) Engagement of the Fas receptor with Fas ligand (FasL) generally leads to extrinsic apoptosis events mediated by the activation of caspase-8. However, HSV glycoproteins J (gJ) and gD block signaling events by this receptor. Additionally, the LAT transcript also interferes with caspase-8 mediated signaling that usually leads to apoptosis. (C) However, HSV infection has been described to upregulate the expression of PUMA in the mitochondria of HSV-infected cells, which leads to BAX/BAK-dependent apoptosis mediated by caspase-3. Thus, HSV may induce the intrinsic apoptotic pathway at later time points of infection after inhibiting apoptosis. (D) Another antiviral mechanism hampered by HSV infection is inhibition of cell-induced apoptosis due to translation arrest. Upon detection of viral components, host PKR triggers eIF2α phosphorylation, which inhibits its function and consequently mRNA translation, leading to global protein synthesis arrest and caspase-3 activation. However, the viral proteins US11 and γ34.5 impair eIF2α phosphorylation, allowing viral gene translation to ensue during infection and limiting apoptosis through this pathway. (E) The host protein ZAP can act as an antiviral factor that promotes degradation of viral mRNAs. However, its function is inhibited by the HSV protein UL41 (VHS), which promotes ZAP mRNA degradation. (F) Finally, infected cells may attempt to prevent the release of mature virion through a membrane protein called tetherin that is capable of binding to enveloped virions. As a countermeasure, the viral glycoprotein gD interacts with tetherin which ultimately provokes degradation of the latter. Black lines show cellular processes. Red lines show processes modulated by HSVs.

Automatic matches of the figure's words to Homo sapiens gene names (unchecked): LAT, EIF2A, BAX
